A drug

[Properties]
* Formula: C34H40ClNO4
* Exact mass: 561.2646
* Mol weight: 562.14

[Efficacy]
* Analgesic, Anti-inflammatory, COX inhibitor

[Targets]
* PTGS1 (COX1)
* PTGS2 (COX2)

[Pathways of the targets]
* Arachidonic acid metabolism (hsa00590)

[Class]
* Anti-inflammatory
* DG01504  Nonsteroidal anti-inflammatory drug (NSAID)
* DG01906  Anti-inflammatory drug, acetic acid derivatives
* DG01899  Anti-inflammatory drug, indoleacetic acid derivative

The drug described above: Indometacin farnesil (JAN)
KEGG drug D01565
Also called: Infree (TN)

[Classification]
* Anatomical Therapeutic Chemical (ATC) classification > C CARDIOVASCULAR SYSTEM > C01 CARDIAC THERAPY > C01E OTHER CARDIAC PREPARATIONS > C01EB Other cardiac preparations > C01EB03 Indometacin
* Anatomical Therapeutic Chemical (ATC) classification > M MUSCULO-SKELETAL SYSTEM > M01 ANTIINFLAMMATORY AND ANTIRHEUMATIC PRODUCTS > M01A ANTIINFLAMMATORY AND ANTIRHEUMATIC PRODUCTS, NON-STEROIDS > M01AB Acetic acid derivatives and related substances > M01AB01 Indometacin
* Anatomical Therapeutic Chemical (ATC) classification > M MUSCULO-SKELETAL SYSTEM > M02 TOPICAL PRODUCTS FOR JOINT AND MUSCULAR PAIN > M02A TOPICAL PRODUCTS FOR JOINT AND MUSCULAR PAIN > M02AA Antiinflammatory preparations, non-steroids for topical use > M02AA23 Indometacin
* Anatomical Therapeutic Chemical (ATC) classification > S SENSORY ORGANS > S01 OPHTHALMOLOGICALS > S01B ANTIINFLAMMATORY AGENTS > S01BC Antiinflammatory agents, non-steroids > S01BC01 Indometacin
* USP drug classification > Analgesics > Nonsteroidal Anti-inflammatory Drugs > Indomethacin
* Therapeutic category of drugs in Japan > 1  Agents affecting nervous system and sensory organs > 11  Agents affecting central nervous system > 114  Antipyretics and analgesics, anti-inflammatory agents > 1145  Indomethacins
* Risk category of Japanese OTC drugs > Second-class OTC drugs > Inorganic and organic chemicals > Indometacin
* Drug groups > Anti-inflammatory > DG01504  Nonsteroidal anti-inflammatory drug (NSAID) > DG01906  Anti-inflammatory drug, acetic acid derivatives > DG01899  Anti-inflammatory drug, indoleacetic acid derivative > DG00241  Indometacin
* Drug classes > Anti-inflammatory > DG01504  Nonsteroidal anti-inflammatory drug (NSAID)
* Target-based classification of drugs > Enzymes > Oxidoreductases (EC1) > Prostaglandin synthase > PTGS1 (COX1)
* Target-based classification of drugs > Enzymes > Oxidoreductases (EC1) > Prostaglandin synthase > PTGS2 (COX2)
* Prodrugs [br08324.html]

[Comment]
* Indole acetic acid derivative
* Active form of prodrug: Indometacin
* Therapeutic category: 1145
* ATC code: C01EB03 M01AB01 M02AA23 S01BC01
* Chemical structure group: DG00241
* Product (DG00241): D00141<JP/US> D01565<JP> D02110<JP>

[Cross-references]
* CAS: 85801-02-1
* PubChem: 7848628
* ChEBI: 31698
* LigandBox: D01565
* NIKKAJI: J23.009J
